Organism: Mus musculus

Receptors in cell-cell communication lists:
Cdh2 (Cadherin-2): listed by OmniPath ligrecextra; PMID 32196115
Sdc3 (Syndecan-3): listed by OmniPath ligrecextra; PMID 32196115

Ligand: A0A0R4IZX5